Pathway figure: Non‐caloric artificial sweeteners on gut health
Paper: Food Additives: Emerging Detrimental Roles on Gut Health. Tyler Seto, et al. FASEB J. 2025 Jul 07;39(13). PMC12232514, F3
Text mining of the figure suggests these Homo sapiens genes: TLR5, MYD88, MPO

Caption: Effects of non‐caloric artificial sweeteners on gut health. (A) Santos et al. reported that in Caco‐2 cells, saccharin activated NF‐κB, which subsequently led to the ubiquitination of claudin‐1 and disrupted barrier function [40]. (B) Guo et al. identified that sucralose enhanced DSS‐induced colitis in mice via the activation of the TLR5‐MyD88‐NF‐κB signaling pathway, leading to increased IL‐1β, IL‐17A, IL‐18, and TNF‐α production as well as microbial dysbiosis and intestinal barrier damage [41]. (C) Rodriguez‐Palacios and colleagues found that Splenda induced microbial dysbiosis through increased levels of the Proteobacteria phylum and E. coli. Splenda also increased ileal myeloperoxidase (MPO) and increased bacterial infiltration into the ileal lamina propria [42]. Image created in BioRender
